Pathway: carbamoyl phosphate degradation
Organism: Staphylococcus aureus (strain MRSA252)

Class: Metabolic intermediate metabolism

Sub-pathway: CO(2) and NH(3) from carbamoyl phosphate
Step 1 of 1: Carbamate kinase 1, gene arcC1 (SAR1143), UniProt Q6GHR6, EC 2.7.2.2
  hydrogencarbonate + NH4(+) + ATP = carbamoyl phosphate + ADP + H2O + H(+) [RHEA:10152]
  Location: Cytoplasm
Step 1 of 1: Carbamate kinase 2, gene arcC2 (SAR2711), UniProt Q6GDH0, EC 2.7.2.2
  hydrogencarbonate + NH4(+) + ATP = carbamoyl phosphate + ADP + H2O + H(+) [RHEA:10152]
  Location: Cytoplasm
